Naphthalene degradation

ModelSEED model template for fungi. Each reaction is followed by the functional roles that bring it into a model.

H2O + NAD + Salicylaldehyde <=> NADH + 2 H+ + SALC (rxn02107; conditional)
NADH + O2 + H+ + SALC <=> H2O + NAD + Gentisate (rxn07523; conditional)
NADH + O2 + H+ + Naphthalene <=> NAD + cis-1,2-Dihydronaphthalene-1,2-diol (rxn02125; conditional)
NAD + cis-1,2-Dihydronaphthalene-1,2-diol <=> NADH + H+ + 1,2-Naphthalenediol (rxn02877; conditional)
O2 + 1,2-Naphthalenediol <=> H+ + 2-Hydroxychromene-2-carboxylate (rxn02878; conditional)
  requires: 1,2-dihydroxynaphthalene dioxygenase (EC 1.13.11.56)
Fumarate + 2-Methylnaphthalene => Naphthyl-2-methyl-succinic acid (rxn04712; conditional)
  requires: Spore photoproduct lyase (EC 4.1.99.-)
Succinyl-CoA + Naphthyl-2-methyl-succinic acid <=> Succinate + Naphthyl-2-methyl-succinyl-CoA (rxn04713; conditional)
  requires: Acetyl-CoA:acetoacetyl-CoA transferase, alpha subunit (EC 2.8.3.8) AND Acetyl-CoA:acetoacetyl-CoA transferase, beta subunit (EC 2.8.3.8)
H2O + Naphthyl-2-methylene-succinyl-CoA <=> Naphthyl-2-hydroxymethyl-succinyl CoA (rxn04715; conditional)
CoA + Naphthyl-2-oxomethyl-succinyl-CoA <=> Succinyl-CoA + 2-Naphthoyl-CoA (rxn04717; conditional)
H2O + 2-Naphthoyl-CoA <=> CoA + H+ + 2-Naphthoic acid (rxn07671; conditional)
NADH + O2 + H+ + 1-Methylnaphthalene <=> NAD + cis-1,2-Dihydroxy-1,2-dihydro-8-methylnaphthalene (rxn04718; conditional)
NAD + cis-1,2-Dihydroxy-1,2-dihydro-8-methylnaphthalene <=> NADH + H+ + 1,2-Dihydroxy-8-methylnaphthalene (rxn04719; conditional)
O2 + 1,2-Dihydroxy-8-methylnaphthalene <=> H+ + 2-Hydroxy-8-methylchromene-2-carboxylate (rxn04720; gapfilling)
2-Hydroxy-8-methylchromene-2-carboxylate <=> 2-Hydroxy-3-methylbenzalpyruvate (rxn04721; conditional)
H2O + 2-Hydroxy-3-methylbenzalpyruvate <=> Pyruvate + 3-Methylsalicylaldehyde (rxn04722; conditional)
Pyruvate + Salicylaldehyde <=> H2O + trans-O-Hydroxybenzylidenepyruvate (rxn03484; conditional)
trans-O-Hydroxybenzylidenepyruvate <=> 2-Hydroxychromene-2-carboxylate (rxn03485; conditional)
NADH + O2 + H+ + 1-Methylnaphthalene <=> H2O + NAD + 1-Naphthalenemethanol (rxn04725; conditional)
NAD + 1-Naphthalenemethanol <=> NADH + H+ + 1-Naphthaldehyde (rxn04726; conditional)
  requires: alcohol dehydrogenase (EC 1.1.1.1)
H2O + NAD + 1-Naphthaldehyde <=> NADH + 2 H+ + 1-Naphthoic acid (rxn04727; conditional)
NADH + O2 + H+ + 1-Naphthoic acid <=> NAD + cis-1,2-Dihydroxy-1,2-dihydro-8-carboxynaphthalene (rxn04728; conditional)
O2 + 1,2-Dihydroxy-8-carboxynaphthalene <=> H+ + 2-Carboxy-2-hydroxy-8-carboxychromene (rxn04730; gapfilling)
2-Carboxy-2-hydroxy-8-carboxychromene <=> 2-Hydroxy-3-carboxybenzalpyruvate (rxn04731; conditional)
H2O + 2-Hydroxy-3-carboxybenzalpyruvate <=> Pyruvate + 3-Formylsalicylic acid (rxn04732; conditional)
H2O + O2 + 3-Formylsalicylic acid <=> H2O2 + H+ + 2-Hydroxyisophthalic acid (rxn04733; conditional)
H+ + 2-Hydroxyisophthalic acid <=> CO2 + SALC (rxn04734; conditional)
NADPH + O2 + H+ + SALC <=> H2O + NADP + Gentisate (rxn07524; conditional)
NADH + O2 + H+ + 2-Methylnaphthalene <=> H2O + NAD + (2-Naphthyl)methanol (rxn04735; conditional)
NAD + (2-Naphthyl)methanol <=> NADH + H+ + 2-Naphthaldehyde (rxn04736; conditional)
  requires: alcohol dehydrogenase (EC 1.1.1.1)
H2O + NAD + 2-Naphthaldehyde <=> NADH + 2 H+ + 2-Naphthoic acid (rxn04737; conditional)
2-Hydroxy-7-hydroxymethylchromene-2-carboxylate <=> 2-Hydroxy-4-hydroxymethylbenzalpyruvate (rxn04742; conditional)
H2O + 2-Hydroxy-4-hydroxymethylbenzalpyruvate <=> Pyruvate + 4-Hydroxymethylsalicylaldehyde (rxn04743; conditional)
H2O + NAD + 4-Hydroxymethylsalicylaldehyde <=> NADH + 2 H+ + 4-Hydroxymethylsalicylate (rxn04744; conditional)
NADH + O2 + 2 H+ + 4-Hydroxymethylsalicylate => H2O + NAD + CO2 + 4-Hydroxymethylcatechol (rxn04745; conditional)
  requires: Salicylate hydroxylase (EC 1.14.13.1)
NADH + O2 + H+ + 2-Methylnaphthalene <=> NAD + cis-1,2-Dihydroxy-1,2-dihydro-7-methylnaphthalene (rxn04746; conditional)
NADH + O2 + 2 H+ + m-Cresotic acid => H2O + NAD + CO2 + 4-Methylcatechol (rxn04748; conditional)
  requires: Salicylate hydroxylase (EC 1.14.13.1)
O2 + 1,2-Dihydroxynaphthalene-6-sulfonate <=> H+ + (Z)-4-(2-Hydroxy-5-sulfonatophenyl)-2-oxo-3-butenoate (rxn07498; gapfilling)
H2O + NAD + 3-Methylsalicylaldehyde <=> NADH + 2 H+ + 3-Methylsalicylate (rxn04723; conditional)
NADH + O2 + 2 H+ + 3-Methylsalicylate => H2O + NAD + CO2 + 3-Methylcatechol (rxn04724; conditional)
  requires: Salicylate hydroxylase (EC 1.14.13.1)
NADH + O2 + H+ + (2-Naphthyl)methanol <=> NAD + cis-1,2-Dihydroxy-1,2-dihydro-7-hydroxymethylnaphthalene (rxn04739; conditional)
NAD + cis-1,2-Dihydroxy-1,2-dihydro-7-hydroxymethylnaphthalene <=> NADH + H+ + 1,2-Dihydroxy-7-hydroxymethylnaphthalene (rxn04740; conditional)
O2 + 1,2-Dihydroxy-7-hydroxymethylnaphthalene <=> H+ + 2-Hydroxy-7-hydroxymethylchromene-2-carboxylate (rxn04741; gapfilling)